MNXR191338: chlorophyll(ide) b reductase

Reaction: NADH + chlorophyllide b + H(+) = 7(1)-hydroxychlorophyllide a + NAD(+)
Mass and charge balanced.
EC numbers: 1.1.1.294 (chlorophyll(ide) b reductase)

The same reaction in each source database:
- Rhea 24768: 7(1)-hydroxychlorophyllide a + NAD(+) = chlorophyllide b + NADH + H(+)
